Sil1 (MGI:MGI:1932040)
GO-CAM causal activity model. Organism: Mus musculus.

Other statements:
- Sil1 (located in endoplasmic reticulum (part of Purkinje cell)) [direct assay: PMID 16116427]